Candidate Homo sapiens genes, from OCR of the figure and alias matching: FDXR, CAPS, PPIE, PC, ME2, MALL, POR, PPIH

Caption: Metabolic map visualization for (A) redox and hydrogenases pathway, (B) pyruvate node that links glycolysis, incomplete Krebs cycle, anapleurotic pathway, and fermentative pathway, and (C) sulfur metabolism using the Escher tool. Values next to reaction labels correspond to proteomics fold change between the ΔhydGΔech and wild-type strains only for the 70 consistent reactions identified by using the FC-based omics integration protocol (section 2.5). The labels of extracellular metabolites are appended with “_e.” Reactions marked with a red cross are deleted in ΔhydGΔech.
Paper: Development of a Genome-Scale Metabolic Model of Clostridium thermocellum and Its Applications for Integration of Multi-Omics Datasets and Computational Strain Design. Sergio Garcia, et al. Front Bioeng Biotechnol. 2020;8:772. PMC7471609, F3
Pathway figure: Metabolic map visualization for (A) redox and hydrogenases pathway, (B) pyruvate node that links glycolysis, incomplete Krebs cycle, anapleurotic pathway, and fermentative pathway, and (C) sulfur metabolism using the Escher tool
